Ligand: Lcn2
Organism: Mus musculus
Protein name: Neutrophil gelatinase-associated lipocalin

Receptors in cell-cell communication lists:
1. Lrp2 (Low-density lipoprotein receptor-related protein 2): listed by Baccin 2020, Cain 2020, CellTalkDB, ConnectomeDB2025, LIANA mouse consensus, Skelly 2018; inferred from the human pair; secreted ligand; curators' verdict: not expressed; PMID 16718606, 15670845
2. Slc22a17 (Solute carrier family 22 member 17): listed by CellTalkDB, ConnectomeDB2025; inferred from the human pair; PMID 28249896, 26635366
3. A0A2I3BQG7: listed by OmniPath ligrecextra; PMID 17253959, 26635366
4. Fcgr3 (Low affinity immunoglobulin gamma Fc region receptor III): listed by LIANA mouse consensus
5. Mc4r (Melanocortin receptor 4): listed by ConnectomeDB2025; PMID 28273060